folEB to zagA operon
Bacillus subtilis 168, SubtiWiki

Genes in order:
1. folEB (BSU_03340): zinc-independent GTP cyclohydrolase IB
2. yciB (BSU_03350): putative L,D-transpeptidase
3. yczL (BSU_03359): unknown
4. zagA (BSU_03360): ZTP activated GTPase A

Sigma factor: sigA
Repressed by: zur
